Compound: Imidazol-2-one
KEGG compound C20382
Also called: 1,3-Dihydroimidazol-2-one; 4-Imidazolin-2-one

Properties:
- Formula: C3H4N2O
- Exact mass: 84.0324
- Mol weight: 84.08

Reactions:
- Azomycin + H2O <=> Imidazol-2-one + Nitrite (R10133, EC 3.5.99.9)

Cross-references:
- CAS: 5918-93-4
- PubChem: 163312120
